Organism: Oceanobacillus iheyensis (strain DSM 14371 / CIP 107618 / JCM 11309 / KCTC 3954 / HTE831)

Member: 7-cyano-7-deazaguanine synthase, gene queC (OB0312), UniProt Q8ETE9, EC 6.3.4.20
  7-carboxy-7-carbaguanine + NH4(+) + 2 ATP => 7-cyano-7-carbaguanine + 2 AMP + 2 diphosphate + 2 H(+) [RHEA:27982]
  7-carboxy-7-carbaguanine + ATP + H(+) => 7-carboxyadenylyl-7-carbaguanine + diphosphate [RHEA:85175]
  7-carboxyadenylyl-7-carbaguanine + NH4(+) => 7-amido-7-carbaguanine + AMP + 2 H(+) [RHEA:85179]
  7-amido-7-carbaguanine + ATP => 7-iminomethyladenylyl-7-carbaguanine + diphosphate [RHEA:85183]
  7-iminomethyladenylyl-7-carbaguanine => 7-cyano-7-carbaguanine + AMP + H(+) [RHEA:85187]
  Cofactors: Zn(2+)
  Function: Catalyzes the ATP-dependent conversion of 7-carboxy-7-deazaguanine (CDG) to 7-cyano-7-deazaguanine (preQ(0)).
  Evidence for the pathway: by sequence model

Pathway: 7-cyano-7-deazaguanine biosynthesis (purine metabolism) in Oceanobacillus iheyensis (strain DSM 14371 / CIP 107618 / JCM 11309 / KCTC 3954 / HTE831).
